Reaction: (1S,2S)-1,2-dihydronaphthalene-1,2-diol (MNXM13497) = (1R,2S)-naphthalene 1,2-oxide (MNXM3390) + H2O (WATER)
Mass and charge balanced.

The same reaction in each source database:
- ModelSEED: H2O + (1R,2S)-Naphthalene epoxide = trans-1,2-Dihydronaphthalene-1,2-diol

Names: (1R,2S)-naphthalene 1,2-oxide hydrolase; R07013; microsomal epoxide hydrolase
EC numbers: 3.3.2.9 (microsomal epoxide hydrolase)
Source identifiers: ModelSEED rxn15644
MetaNetX MNXR173506
